Malonyl-CoA biosynthesis in Desulfitobacterium hafniense (strain Y51)

Class: Lipid metabolism

Sub-pathway: malonyl-CoA from acetyl-CoA
Step 1 of 1: Acetyl-coenzyme A carboxylase carboxyl transferase subunit alpha, gene accA (DSY1316), UniProt Q24XY7, EC 2.1.3.15
  N(6)-carboxybiotinyl-L-lysyl-[protein] + acetyl-CoA = N(6)-biotinyl-L-lysyl-[protein] + malonyl-CoA [RHEA:54728]
  Location: Cytoplasm
  Function: Component of the acetyl coenzyme A carboxylase (ACC) complex. First, biotin carboxylase catalyzes the carboxylation of biotin on its carrier protein (BCCP) and then the CO(2) group is transferred by the carboxyltransferase to acetyl-CoA to form malonyl-CoA.
  Evidence for the pathway: by sequence model
Step 1 of 1: Acetyl-coenzyme A carboxylase carboxyl transferase subunit beta, gene accD (DSY1315), UniProt Q24XY8, EC 2.1.3.15
  N(6)-carboxybiotinyl-L-lysyl-[protein] + acetyl-CoA = N(6)-biotinyl-L-lysyl-[protein] + malonyl-CoA [RHEA:54728]
  Cofactors: Zn(2+)
  Location: Cytoplasm
  Function: Component of the acetyl coenzyme A carboxylase (ACC) complex. Biotin carboxylase (BC) catalyzes the carboxylation of biotin on its carrier protein (BCCP) and then the CO(2) group is transferred by the transcarboxylase to acetyl-CoA to form malonyl-CoA.
  Evidence for the pathway: by sequence model
